Acat1, acetyl-CoA acetyltransferase 1 (Rattus norvegicus)

Lipid-related gene in the LIPID MAPS Proteome Database (LMP012455). Gene ID 25014. UniProt P17764.

Synonyms: RATACAL;
Alternate names: acetyl-CoA acetyltransferase, mitochondrial; acetoacetyl-CoA thiolase; acetyl-coenzyme A acetyltransferase 1; acetyl-Co A acetyltransferase 1 mitochondrial;
Map Location: 8q24.1
EC Number: 2.3.1.9
Summary: catalyzes the conversion of 2 acetyl-CoA molecules to acetoacetyl-CoA plus CoA [RGD, Feb 2006]
Catalytic Activity: 2 acetyl-CoA = CoA + acetoacetyl-CoA
Enzyme Regulation: Activated by potassium ions, but not sodium ions
Function: Plays a major role in ketone body metabolism.
Ptm: Succinylation at Lys-265, adjacent to a coenzyme A binding site. Desuccinylated by SIRT5 (By similarity)
Similarity: Belongs to the thiolase family
Subcellular Location: Mitochondrion.
Subunit: Homotetramer.
KEGG pathways: Butanoate metabolism; C5 isoprenoid biosynthesis, mevalonate pathway; Carbon metabolism; Fatty acid degradation; Fatty acid metabolism; Glyoxylate and dicarboxylate metabolism; Lysine degradation; Metabolic pathways; Propanoate metabolism; Pyruvate metabolism; Synthesis and degradation of ketone bodies; Terpenoid backbone biosynthesis; Tryptophan metabolism; Valine, leucine and isoleucine degradation
Reactome pathways: Branched-chain amino acid catabolism; Fatty acid, triacylglycerol, and ketone body metabolism; Ketone body metabolism; Metabolism; Metabolism of amino acids and derivatives; Metabolism of lipids and lipoproteins; Synthesis of Ketone Bodies; Utilization of Ketone Bodies
GO function: acetyl-CoA C-acetyltransferase activity (IDA); coenzyme binding (IPI); enzyme binding (IPI); metal ion binding (IEA); protein homodimerization activity (IDA)
GO process: adipose tissue development (IEP); brain development (IEP); liver development (IEP); metanephric proximal convoluted tubule development (IEP); protein homooligomerization (IDA); response to hormone (IEP); response to organic cyclic compound (IEP); response to starvation (IEP)
GO component: extracellular vesicular exosome (IEA); mitochondrial inner membrane (IEA); mitochondrial matrix (IDA); mitochondrion (IDA)
Domains: Thiolase; Thiolase, C-terminal; Thiolase, N-terminal; Thiolase, active site; Thiolase, acyl-enzyme intermediate active site; Thiolase, conserved site; Thiolase-like; Thiolase-like, subgroup